SynGO synapse annotation of Calcrl
GO-CAM causal activity model. Organism: Rattus norvegicus.
Rationale: Figure 4: Immunohistochemistry shows that CRLR colocalises with presynaptic markers VGlut1 and synaptophysin indicating that it is located in the presynapse. Figure 6: Immunoelectron microscopy localises CRLR to dense-core vesicles in the presynapse. The authors comment that the CRLR antibody was raised against the C-terminal 18 residues of rat CRLR and was derived from Cottrell et al. (2005).. Experimental description: Adult male Sprague-Dawley rats were used for the immunohistochemical and immunoelectron experiments.

Annotated activities:
1. activity of Calcrl [PMID 17614212]
   occurs in: synaptic vesicle (part of spinal cord) [PMID 17614212]

Gene products: Calcrl